MNXR184994: reaction in the MetaNetX namespace

Reaction: S-ubiquitinyl-UAP-E1-L-cysteine + Protein-L-lysine = 4 H(+) + an [L-cysteine desulfurase] + N6-monoubiquitinyl-[protein]-L-lysine
Mass and charge balanced.
Compounds:
- S-ubiquitinyl-UAP-E1-L-cysteine (MNXM1091381; seedM:cpd36307), C5H9N2O2S*3, charge 2, SMILES [*][NH2+]CC(=O)SC[C@H]([NH2+][*])C([*])=O
- Protein-L-lysine (MNXM680858; seedM:cpd27940), C6H14N2O*2, charge 2, SMILES [*][NH2+][C@@H](CCCC[NH3+])C([*])=O
- H(+) (MNXM1; mnx:PROTON), H, charge 1, SMILES [H+]
- an [L-cysteine desulfurase] (MNXM6308; metacycM:L-Cysteine-Desulfurases), C3H5NOS*2, charge 0, SMILES [*]N[C@@H](CS)C([*])=O
- N6-monoubiquitinyl-[protein]-L-lysine (MNXM6407; chebi:134522), C8H14N3O2*3, charge 0, SMILES [*]NCC(=O)NCCCC[C@H](N[*])C([*])=O

The same reaction in each source database:
- ModelSEED rxn43152: Protein-L-lysine + S-ubiquitinyl-UAP-E1-L-cysteine = L-Cysteine-Desulfurases + PROTEIN-N-UBIQUITYL-LYSINE
